Text mining of the figure suggests these Homo sapiens genes: RXRA, ABCA1, GSDMD

Caption: High glucose decreased the ability of GEnCs to respond to cholesterol load, leading to downregulation of ABCA1 expression, increased cholesterol accumulation, and pyroptosis in GEnCs. Circ8411 regulated ABCA1 by inhibiting the action of miR-23a-5p, and miR-23a-5p binds to the 3’ UTR of circ8411. High glucose could decrease circ8411 expression by inhibiting RXRα. GLP-1RAs could potentially reduce cholesterol accumulation and cell pyroptosis by modulating the RXRα/circ8411/miR-23a-5p/ABCA1 axis
Paper: GLP-1RA improves diabetic renal injury by alleviating glomerular endothelial cells pyrotosis via RXRα/circ8411/miR-23a-5p/ABCA1 pathway. Weixi Wu, et al. PLoS One. 2024;19(12). PMC11611192, F8
Pathway figure: The signaling pathway by which high glucose participates in the GEnCs injury via the RXRA/circ8411/miR-23a-5p/ABCA1 pathway
